TC 9: Incompletely Characterized Transport Systems
==================================================

Transporters of unknown classification. Transport protein families of unknown classification are grouped under TC category 9. Permeases within families maintained in the 9A class are of unknown mode of transport or energy-coupling mechanism, but at least one member of each of these families has clearly been shown to function as a transporter. These families will be classified elsewhere when the transport process and energy-coupling mechanism are characterized. Putative transport protein families are grouped under TC number 9B if they are putative transporters in which no family member is an established transporter. The family will either be classified elsewhere when the transport function of a member becomes established or will be eliminated from the TC classification system if the proposed transport function is disproven. These families include a member or members for which a transport function has been suggested, but evidence for such a function is not yet compelling. Functionally characterized transporters for which sequences and/or family association are not available are grouped in class 9C.

These include:

9.A Transporters of unknown biochemical mechanism. Transport protein families of unknown classification are grouped in this subclass and will be classified elsewhere when the transport mode and/or energy coupling mechanism are characterized. These families include at least one member for which a transport function has been established, but either the mode of transport or the energy coupling mechanism is not known.

9.B Putative uncharacterized transport proteins. Putative transport protein families are grouped in this subclass and will either be classified elsewhere when the transport function of a member becomes established, or will be eliminated from the TC classification system if the proposed transport function is disproven. These families include a member or members for which a transport function has been suggested, but evidence for such a function is not yet compelling.

9.C Functionally characterized transport proteins with unidentified sequences. Transporters of particular physiological significance will be included in this category even though a family assignment cannot be made. When their sequences are identified, they will be assigned to an established family. This is the only protein subclass which includes individual proteins rather than protein families.

9.A  Recognized transporters of unknown biochemical mechanism
9.B  Putative transport proteins
9.C  Functionally characterized transporters lacking identified sequences